HPC2 (SGD:S000000419)
Organism: Saccharomyces cerevisiae S288C
Type: Gene Ontology causal activity model

Annotated activities:
- HPC2 acts in transcription elongation by RNA polymerase II [genetic interaction: PMID 16449659]
- HPC2 acts in regulation of transcription by RNA polymerase II (part of G1/S transition of mitotic cell cycle) [mutant phenotype: PMID 1406694]
- HPC2 acts in chromatin organization [direct assay: PMID 16303565]
Other statements:
- HPC2 (contributes to DNA binding) [direct assay: PMID 16264190]
- HPC2 (contributes to nucleosome binding) [mutant phenotype: PMID 16264190]
- HPC2 (located in nucleus) [high throughput direct assay: PMID 14562095]
- HPC2 (part of HIR complex) [physical interaction: PMID 16264190]